Caption: Inhibition of miR-4534 leads to induction of PTEN that leads to inhibition of PI3K/Akt pathway causing inhibition of growth, survival, proliferation and migration of prostate cancer cells.
Paper: Oncogenic microRNA-4534 regulates PTEN pathway in prostate cancer. Hannah Nip, et al. Oncotarget. 2016 Oct 18;7(42):68371-68384. PMC5356562, F9
Pathway figure: Oncogenic microRNA-4534 regulates PTEN pathway in prostate cancer
